# CSNK1D (casein kinase 1 delta)

Organism: Homo sapiens
Source: PhosphoSitePlus kinase-substrate dataset
Notation: residue and position, then seven residues on each side, with modifiable residues in lower case

Substrates (30):
- NEDD9 (neural precursor cell expressed, developmentally down-regulated 9): T804 AALHYPStTALQEMV in CAS_C (in vitro); S780 RNkVMNSsNQLCEQL in CAS_C (in vitro)
- PPP5C (protein phosphatase 5 catalytic subunit): T362 LFSEDGVtLDDIRKI in Metallophos (in vivo and in vitro)
- APC (APC regulator of Wnt signaling pathway): S1507 FsCsssLsALsLDEP in APC_r (in vitro); S1510 sssLsALsLDEPFIQ (in vitro); S1504 PDGFsCsssLsALsL in APC_r (in vitro); S1505 DGFsCsssLsALsLD in APC_r (in vitro)
- LRP6 (LDL receptor related protein 6): S1490 AILNPPPsPAtERsH (in vivo)
- SMARCA4 (SWI/SNF related BAF chromatin remodeling complex subunit ATPase 4): S35 LGPsPGPsPGSAHSM (in vivo and in vitro); S31 PGAMLGPsPGPsPGS (in vivo and in vitro)
- MDM2 (MDM2 proto-oncogene): T351 kAkLENstQAEEGFD (in vitro); S386 DDKITQAsQsQESED (in vitro); S260 sLDsEDYsLsEEGQE (in vitro); S350 EkAkLENstQAEEGF (in vitro); S172 IsEtEENsDELsGER (in vitro); T365 DVPDCkktIVNDSRE (in vitro); S176 EENsDELsGERQRkR (in vitro); S229 PDLDAGVsEHSGDWL (in vitro); S269 sEEGQELsDEDDEVy (in vitro); S220 SESTGtPsNPDLDAG (in vitro); S262 DsEDYsLsEEGQELs (in vitro); S342 GkDkGEIsEkAkLEN (in vitro); S166 SsRRRAIsEtEENsD (in vitro); T419 KEFEREEtQDKEEsV (in vitro); S373 IVNDSREsCVEENDD (in vitro); S290 AGEsDtDsFEEDPEI (in vitro); S118 NQQESSDsGTsVSEN (in vivo); S253 sVEFEVEsLDsEDYs (in vitro); S121 ESSDsGTsVSENRCH (in vivo and in vitro); S240 GDWLDQDsVsDQFsV (in vitro); T279 DDEVyQVtVyQAGEs (in vitro)
- CTNNB1 (catenin beta 1): S45 GATtTAPsLsGkGNP (in vitro)
- EPAS1 (endothelial PAS domain protein 1): T528 FNELDLEtLAPYIPM in HIF-1 (in vitro); S383 SSGKGAVsEkSNFLF (in vitro)
- TARDBP (TAR DNA binding protein): S393 GsAsNAGsGsGFNGG (in vivo); S317 GMNFGAFsINPAMMA (in vivo); S409 GssMDskssGWGM__ (in vivo and in vitro); S305 GLGNNQGsNMGGGMN (in vivo); S410 ssMDskssGWGM___ (in vivo and in vitro); S333 AQAALQSsWGMMGML (in vivo); S395 AsNAGsGsGFNGGFG (in vivo); S403 GFNGGFGssMDskss (in vivo and in vitro); S404 FNGGFGssMDskssG (in vivo and in vitro); S389 AIGWGsAsNAGsGsG (in vivo); S292 NQGGFGNsrGGGAGL (in vivo); S92 MDEtDAssAVkVKRA (in vivo)
- LZTS2 (leucine zipper tumor suppressor 2): S224 LSDsGRNsLSSLPTY (in vivo); S273 TGPsHsDsGRsssSK (in vivo); S220 PSGTLSDsGRNsLSS (in vivo); S277 HsDsGRsssSKsTGS (in vivo)
- TP53 (tumor protein p53): S9 EEPQsDPsVEPPLsQ in P53_TAD (in vitro); T18 EPPLsQEtFsDLWkL in P53_TAD (in vitro); S20 PLsQEtFsDLWkLLP in P53_TAD (in vitro)
- MTSS1 (MTSS I-BAR domain containing 1): S322 SSVsSHDsGFISQDA (in vivo)
- YAP1 (Yes1 associated transcriptional regulator): S400 SRDEstDsGLsMsSy (in vivo and in vitro); S403 EstDsGLsMsSySVP (in vivo and in vitro); S384 SRDEsTDsGLsMSSY (in vivo)
- SNCA (synuclein alpha): T64 EktkEQVtNVGGAVV in Synuclein (in vivo)
- FUS (FUS DNA/RNA binding protein): S163 GQQNQYNssSGGGGG (in vitro); S183 NYGQDQssMSSGGGS (in vitro); S182 GNYGQDQssMSSGGG (in vivo and in vitro); S221 GGrGrGGsGGGGGGG (in vitro); S273 GGPrDQGsRHDsEQD (in vitro); S346 VsFDDPPsAkAAIDW in RRM_1 (in vitro); S462 PGGGPGGsHMGGNyG (in vitro); S277 DQGsRHDsEQDNSDN (in vitro); T338 GkLkGEAtVsFDDPP (in vitro); S164 QQNQYNssSGGGGGG (in vitro)
- KIR3DL1 (killer cell immunoglobulin like receptor, three Ig domains and long cytoplasmic tail 1): S388 RTANsEDsDEQDPEE (in vitro); S385 AGNRTANsEDsDEQD (in vitro)
- MAPT (microtubule associated protein tau): S396 GAEIVyKsPVVsGDt (in vivo and in vitro); S404 PVVsGDtsPRHLsNV (in vivo and in vitro); S202 sGyssPGsPGtPGsR (in vivo and in vitro); T205 ssPGsPGtPGsRsRt (in vivo and in vitro)
- ZNF322 (zinc finger protein 322): S396 ELsPPHAsEAsQMS_ (in vitro)
- PRKD2 (protein kinase D2): S244 sssSssAssyTGRPI (in vivo and in vitro)
- DCK (deoxycytidine kinase): S11 PPKRsCPsFsAssEG (in vitro); T72 QDEFEELtMsQkNGG in dNK (in vitro); S15 sCPsFsAssEGtRIK (in vitro); S74 EFEELtMsQkNGGNV in dNK (in vitro)
- DVL2 (dishevelled segment polarity protein 2): S143 FHPNVSssHENLEPE in Dishevelled (in vivo and in vitro); T224 MSRFssStEQSsASR in Dishevelled (in vivo and in vitro)
- TOP2B (DNA topoisomerase II beta): S1130 HDDSSSDsGTPsGPD in DNA_topoisoIV (in vivo)
- BACE1 (beta-secretase 1): S498 DDFADDIsLLk____ (in vitro)
- NCOA3 (nuclear receptor coactivator 3): S601 SDKESKEsSVEGAEN (in vivo and in vitro)
- PER2 (period circadian regulator 2): S662 ALPGKAEsVAsLTsQ (in vivo); S668 EsVAsLTsQCsYSST (in vivo); S665 GKAEsVAsLTsQCsY (in vivo)
- WEE1 (WEE1 G2 checkpoint kinase): S212 SVkLRGssLFMDtEK (in vitro)
- CDH1 (cadherin 1): S844 GsGsEAAsLSsLNsS in CADH_Y-type_LIR (in vitro)
- HIF1A (hypoxia inducible factor 1 subunit alpha): S247 KTFLSRHsLDMkFSY (in vivo and in vitro)
- UHRF1 (ubiquitin like with PHD and ring finger domains 1): S95 sELsDtDsGCCLGQS (in vivo and in vitro)
- PSEN2 (presenilin 2): S330 MEEDsYDsFGEPsYP in Presenilin; Presenilin (in vitro); S327 DPEMEEDsYDsFGEP in Presenilin; Presenilin (in vitro)
